Organism: Paramagnetospirillum magneticum (strain ATCC 700264 / AMB-1) (Magnetospirillum magneticum)

Sub-pathway: dUMP from dCTP (dUTP route)
Step 1 of 2: dCTP deaminase, gene dcd (amb1527), UniProt Q2W744, EC 3.5.4.13
  dCTP + H2O + H(+) = dUTP + NH4(+) [RHEA:22680]
  Function: Catalyzes the deamination of dCTP to dUTP.
  Evidence for the pathway: by sequence model

Pathway: dUMP biosynthesis (pyrimidine metabolism) in Paramagnetospirillum magneticum (strain ATCC 700264 / AMB-1) (Magnetospirillum magneticum).
